Reaction: Vasopressin + Vasotocin VT1 receptor <-> Receptor-ligand complex (SABIO-RK)

Gallus gallus: enzyme, Q9PTN7. Source: Molecular cloning and functional characterization of a vasotocin receptor subtype that is expressed in the shell gland and brain of the domestic chicken (PMID 10611061).
  - Vasotocin VT1 receptor + Vasopressin => Receptor-ligand complex; pH 7.4; Ki(Vasopressin) 6.4e-10 ± 1.1e-10 M